Organism: Bacteroides fragilis (strain YCH46)

Sub-pathway: 7,8-dihydroneopterin triphosphate from GTP
Step 1 of 1: GTP cyclohydrolase 1, gene folE (BF3954), UniProt Q64P85, EC 3.5.4.16
  GTP + H2O = 7,8-dihydroneopterin 3'-triphosphate + formate + H(+) [RHEA:17473]
  Evidence for the pathway: by sequence model

Pathway: 7,8-dihydroneopterin triphosphate biosynthesis (cofactor biosynthesis) in Bacteroides fragilis (strain YCH46).
